Trifluralin: biotransformation pathway (enviPath, EAWAG-SOIL)

Trifluralin is degraded steadily under aerobic conditions. No major metabolites are formed. Up to seven minor metabolites at levels 4.6% AR each have been identified. Several other minor components were also seen but these did not exceed 7.9% AR in total and were not identified. Degradation proceeds via three competing pathways, i.e. oxidative dealkylation of N-propyl and reduction of nitro groups to form TR-2 and TR-5, dimeric condensation to form azoxy-benzene compounds such as TR-28, and cyclisation to form benzimidazoles such as TR-11, TR-13 and TR-15, with ultimate incorporation into the soil structure and mineralisation to carbon dioxide. NER levels increased to between 33.5 and 54.1% AR by 364 days and was mostly associated with the humin soil fraction in the majority of the soils. The level of evolved carbon dioxide is estimated to be between 18.5 and 32% AR by 364 days. Some volatilisation of trifluralin from soil following incorporation occurred, but this was not significant at <10% AR over the study period (364 days).